Pathway figure: Endosteal, reticular, and vascular niches in the context of bone marrow
Paper: Inflammation, Oxidative Stress, and Bone in Chronic Kidney Disease in the Osteoimmunology Era. Sandro Mazzaferro, et al. Calcif Tissue Int. 2021 Jan 2 :1-9. PMC7778498, F1
Text mining of the figure suggests these Homo sapiens genes: IFNG, IL1B, PTH, MB, EOS, BAS, CXCL12, DKK2, DKK1, BMP2, WNT10B
Text mining of the figure suggests these Mus musculus genes: Ifng, Pth, Mb, Bas, mc, Cxcl12, Dkk2, Dkk1, Bmp2, Wnt10b

Caption: Endosteal, reticular, and vascular niches in the context of bone marrow. In the endosteal niche, HSCs proliferate and, while their number increases, they move toward the vascular niche following cytokine and physical gradient (mobilization) and reaching the vascular niche, where further differentiation into mature elements occurs. HSCs differentiation leads to cell types, including monocytes, which can turn into osteoclasts or macrophage. Monocytes and machrophages can then move to peripheral tissues through systemic vessels. HSCs homing is favoured by CXCL12 produced by CAR cells, particularly abundant in reticular niche. In bone marrow niche, mesenchymal stem cells can be found, which under the influence of Wnt10b and BMP2 are able to move to bone matrix and differentiate into osteoblasts. B Lym B lymphocyte, Bas basophil, BMP2 bone morphogenetic protein 2, CAR cells CXCL12-abundant reticular cells, CLP common lymphoid progenitor, CMP common myeloid progenitor, CXCL12 CXC-chemokine ligand 12, Dkk1,2 Dickkopf Wnt signalling pathway inhibitor 1,2, EB erythroblast, EC erythrocyte, Eos eosinophil, HSCs haematopoietic stem cells, IFNγ interferon-γ, IL1b interleukin-1b, IL-17 interleukin-17, JAG1 jagged1, MB myeloblast, MC monocyte, M-CSF macrophage colony-stimulating factor, MKC megakaryocyte, Neu neutrophil, OPG osteoprotegerin, PLT platelet, PTH parathyroid hormone, RANKL receptor activator of nuclear factor kappa-B ligand, ROS reactive oxygen species, T Lym T lymphocyte, TNFα tumour necrosis factor-α, VMSCs vascular smooth muscle cells, Wnt10b Wingless-related integration sites proteins 10b
